A biosynthetic gene cluster
Organism: Candidatus Burkholderia crenata (NCBI taxon 1074049)
Biosynthetic class: NRPS, Type I
Locus: NZ_LGTG01000643.1, positions 62709-98508
Annotation: completeness unknown, quality questionable.

Genes, in cluster order
- BCRE_RS14160 (WP_050383080.1): MBL fold metallo-hydrolase
- BCRE_RS14165 (WP_050383082.1): non-ribosomal peptide synthetase. predicted role: biosynthetic; domain order NRPS-COM_Nterm - Condensation_DCL - AMP-binding - PCP - Condensation_LCL - AMP-binding - nMT - PCP - Thioesterase
- BCRE_RS14170 (WP_050383084.1): non-ribosomal peptide synthetase. predicted role: biosynthetic; domain order NRPS-COM_Nterm - Condensation_DCL - AMP-binding - PCP - Condensation_LCL - AMP-binding - nMT - PCP
- BCRE_RS14175 (WP_082191961.1): non-ribosomal peptide synthetase. predicted role: biosynthetic; domain order Condensation_LCL - AMP-binding - PCP - Epimerization - TIGR01720 - Condensation_DCL - AMP-binding - nMT - PCP
- BCRE_RS14180 (WP_050383088.1): non-ribosomal peptide synthetase. predicted role: biosynthetic; domain order Condensation_Starter - AMP-binding - PCP
- BCRE_RS14185 (WP_050383090.1): malate dehydrogenase. EC 1.1.1.37
- BCRE_RS14190 (WP_050383092.1): MbtH family protein. predicted role: biosynthetic, additional
- BCRE_RS14195 (WP_050383094.1): non-ribosomal peptide synthetase. predicted role: biosynthetic; domain order Condensation_Starter - AMP-binding - PCP - Thioesterase

Assembly line
Modules named Unk have no recorded position, so they may be out of order or listed twice.
Module Unk01 on BCRE_RS14165 (NRPS type1): adenylation selecting leucine [Structure-based inference; Sequence-based prediction]
Module Unk02 on BCRE_RS14165 (NRPS type1): adenylation selecting threonine [Structure-based inference; Sequence-based prediction]
Module Unk03 on BCRE_RS14170 (NRPS type1): adenylation selecting alanine [Structure-based inference; Sequence-based prediction]
Module Unk04 on BCRE_RS14170 (NRPS type1): adenylation selecting alanine [Structure-based inference; Sequence-based prediction]
Module Unk05 on BCRE_RS14180 (NRPS type1): adenylation selecting leucine [Structure-based inference; Sequence-based prediction]
Module Unk06 on BCRE_RS14195 (NRPS type1): adenylation selecting leucine [Structure-based inference; Sequence-based prediction]
Module Unk07 on BCRE_RS14175 (NRPS type1): adenylation selecting D-phenyllactic acid [Structure-based inference; Sequence-based prediction]
Module Unk08 on BCRE_RS14175 (NRPS type1): adenylation selecting serine [Structure-based inference; Sequence-based prediction]

References: PMID 26663534, PMID 29194875

This cluster makes FR900359 (MIBiG BGC0001451).

Compounds
- FR900359: C49H75N7O15, 1001.5321 Da; SMILES CCC(=O)N[C@@H]([C@@H](C(C)C)O)C(=O)O[C@@H]([C@H]1C(=O)N([C@H](C(=O)O[C@@H]([C@@H](C(=O)O[C@@H](C(=O)N(C(=C)C(=O)N[C@H](C(=O)N([C@H](C(=O)N1)C)C)C)C)CC2=CC=CC=C2)NC(=O)C)C(C)C)[C@@H](C)OC)C)C(C)C; database ids pubchem:14101198